Organism: Lactococcus lactis subsp. cremoris (strain SK11)

Sub-pathway: L-glutamate 5-semialdehyde from L-glutamate
Step 1 of 2: Glutamate 5-kinase, gene proB (LACR_1717), UniProt Q02XV9, EC 2.7.2.11
  L-glutamate + ATP = L-glutamyl 5-phosphate + ADP [RHEA:14877]
  Location: Cytoplasm
  Evidence for the pathway: by sequence model
Step 2 of 2: Gamma-glutamyl phosphate reductase, gene proA (LACR_1716), UniProt Q02XW0, EC 1.2.1.41
  L-glutamate 5-semialdehyde + phosphate + NADP(+) = L-glutamyl 5-phosphate + NADPH + H(+) [RHEA:19541]
  Location: Cytoplasm
  Evidence for the pathway: by sequence model

Pathway: L-proline biosynthesis (amino-acid biosynthesis) in Lactococcus lactis subsp. cremoris (strain SK11).
